A biochemical reaction

## Equation
D-Glucose 1-phosphate + Riboflavin <=> D-Glucose + FMN

## Compounds
* D-Glucose (C00031, C6H12O6)
* FMN (C00061, C17H21N4O9P)
* D-Glucose 1-phosphate (C00103, C6H13O9P)
* Riboflavin (C00255, C17H20N4O6)

## Substrate-product pairs
* FMN / Riboflavin (RC00017)
* D-Glucose / D-Glucose 1-phosphate (RC00078)

## Pathways
* Riboflavin metabolism (map00740)
* Metabolic pathways (map01100)

Name of this reaction: D-glucose-1-phosphate:riboflavin 5'-phosphotransferase
KEGG reaction R00550

## Enzymes
* riboflavin phosphotransferase (EC 2.7.1.42)

## Cross-references
* RHEA: 20412
